Curated chemical-gene interactions, Comparative Toxicogenomics Database
Organism: Mus musculus

The compound results in increased activity of protein:
- Casp3, Casp7 (PMID 25627690)

Effects on cell and tissue processes:
- the compound results in increased apoptotic process, in Embryonic Structures, Fibroblasts (PMID 25627690)
- the compound affects calcium ion homeostasis, in Embryonic Structures, Fibroblasts (PMID 25627690)
- the compound affects regulation of mitochondrial membrane potential, in Embryonic Structures, Fibroblasts (PMID 25627690)

Compound: N-(3-oxododecanoyl)homoserine lactone (MeSH C109860)
